MNXR201494: reaction in the MetaNetX namespace

Reaction: PMF (MNXM01) [side 1] + sarcosine (MNXM300) [side 1] = PMF (MNXM01) [side 2] + sarcosine (MNXM300) [side 2]
Mass and charge balanced. Transport between compartments.
Compounds:
- PMF (MNXM01; mnx:PMF), H, charge 1, SMILES [H+]
- sarcosine (MNXM300; chebi:57433), C3H7NO2, charge 0, SMILES C[NH2+]CC(=O)[O-]

The same reaction in each source database:
- Rhea 70655: sarcosine(in) + H(+)(in) = sarcosine(out) + H(+)(out)
